Signaling by PDGFR in disease

Organism: Homo sapiens
Source: Reactome R-HSA-9671555

PDGFRA and PDGFRB are type III receptor tyrosine kinases that promote development and maintenance of mesenchymal tissues, including vascular smooth muscle, kidney, intestine, skin and lung, among others (reviewed in Tallquist and Kazlauskas, 2004; reviewed in Wang et al, 2016). Signaling through PDGF receptors stimulates cell proliferation and survival through activation of downstream signaling pathways including the RAS-MAP kinase cascade, PI3K signaling and STAT signaling (reviewed in Roskoski, 2018). Aberrant signaling through PDGF receptors is implicated in a number of human diseases. Point mutations in PDGFRA and, to a lesser extent, PDGFRB are implicated in a number of cancers, such as gastrointestinal stromal tumors (GIST; 5-10% mutation frequency in PDGFRA) and haematological cancers (Corless et al, 2005; Wang et al, 2016; reviewed in Klug et al, 2018). In addition, amplified signaling through the PDGF pathway can arise through gene fusion events or overexpression of ligand or receptor through gene amplification (Ozawa et al, 2010; Verhaak et al, 2010; reviewed in Appiah-Kubi et al, 2017).
Evidence (PubMed): 15207812, 27170215, 20129251, 29408302, 15928335, 20889717, 28010895, 29964125

Part of: Diseases of signal transduction by growth factor receptors and second messengers
Sub-pathways:
- PDGFR mutants bind TKIs
- Drug resistance of PDGFR mutants
- Signaling by PDGFRA transmembrane, juxtamembrane and kinase domain mutants
- Signaling by membrane-tethered fusions of PDGFRA or PDGFRB
- Signaling by cytosolic PDGFRA and PDGFRB fusion proteins
- Signaling by PDGFRA extracellular domain mutants

Participating genes (sub-pathways included) (20): BIN2, ETV6, FIP1L1, GOLGA4, GRB2, HRAS, KANK1, KDR, KRAS, NRAS, PDGFRA, PIK3CA, PIK3CB, PIK3R1, PIK3R2, SOS1, STAT1, STAT3, STRN, WDR48